Nylon-6 oligomer degradation in Kocuria sp. (strain KY2)

Class: Xenobiotic degradation

Member: 6-aminohexanoate-oligomer endohydrolase, gene nylC, UniProt Q1EPR4, EC 3.5.1.117
  [N-(6-aminohexanoyl)]n + H2O = [N-(6-aminohexanoyl)]n-x + [N-(6-aminohexanoyl)]x. PMID:17827307
  Evidence for the pathway: experimental (PMID:17827307)
